Relations of Homo sapiens TMEM19 in Comparative Toxicogenomics Database, through Pathway Commons

TMEM19 is affected by (-)-epigallocatechin 3-gallate [PMID 22079256]; 2,2',4,4'-Tetrabromodiphenyl ether [PMID 19095052]; 2,3,7,8-tetrachlorodibenzodioxine [PMID 21570461, 22298810]; N(alpha)-methyl-L-tryptophan [PMID 31054353]; Polystyrenes [PMID 25102311]; all-trans-retinoic acid [PMID 21934132]; carbamazepine [PMID 25979313]; coumestrol [PMID 19167446]; cyclosporin A [PMID 19770486, 20106945, 25562108]; dicrotophos [PMID 28302478]; hydroquinone [PMID 31256213]; leflunomide [PMID 28988120]; methylmercury chloride [PMID 28001369]; methylparaben [PMID 31745603]; nickel atom [PMID 24768652]; paracetamol [PMID 22230336, 33387578]; perfluorononanoic acid [PMID 32588087]; potassium chromate [PMID 22079256]; quercetin [PMID 21632981]; sodium arsenite [PMID 34032870]; sunitinib [PMID 31533062]; theophylline [PMID 18951874]; valproic acid [PMID 23179753, 28001369].